Relations of Homo sapiens TRIOBP in Comparative Toxicogenomics Database, through Pathway Commons
Pathway Commons computed the links between genes from records about chemicals. Many just mean that two genes share a chemical or a treatment in the cited papers.

TRIOBP has its expression controlled by INS [PMID 28628672].
TRIOBP is affected by (-)-epigallocatechin 3-gallate [PMID 22079256]; 17beta-estradiol [PMID 23019147]; 17beta-hydroxy-5alpha-androstan-3-one [PMID 17254854]; 2-methylcholine [PMID 21179406]; 3-isobutyl-1-methyl-7H-xanthine [PMID 28628672]; 4,4'-sulfonyldiphenol [PMID 34186270]; FR900359 [PMID 37730182]; Lactic Acid [PMID 30851411]; N(alpha)-methyl-L-tryptophan [PMID 31054353]; acrylamide [PMID 32763439]; aflatoxin B1 [PMID 21641981]; aristolochic acid A [PMID 33212167]; benzo[a]pyrene [PMID 27901495]; benzo[a]pyrene diol epoxide I [PMID 20018196]; bisphenol A [PMID 28628672, 37567409]; butan-1-ol [PMID 29432896]; butanal [PMID 26079696]; cadmium atom [PMID 35301059]; caffeine [PMID 35688186]; cisplatin [PMID 27392435]; cobalt dichloride [PMID 19320972, 19376846]; copper(II) oxide [PMID 22077320]; coumestrol [PMID 19167446]; dexamethasone [PMID 28628672]; ethyl methanesulfonate [PMID 23649840].
TRIOBP is affected by exemestane [PMID 17254854]; indometacin [PMID 28628672]; leflunomide [PMID 28988120]; methyl methanesulfonate [PMID 23649840]; methylarsonous acid [PMID 23487506]; methylmercury chloride [PMID 26272509]; ozone [PMID 35430440]; paclitaxel [PMID 15907983]; paracetamol [PMID 21420995]; potassium chromate [PMID 22079256]; quercetin [PMID 21632981]; tert-butyl hydroperoxide [PMID 15336504]; valproic acid [PMID 25979313, 29154799].